Fatty acid biosynthesis in Ovis aries (Sheep)

Class: Lipid metabolism

Member: Very-long-chain (3R)-3-hydroxyacyl-CoA dehydratase 1, gene HACD1, UniProt Q9N1R5, EC 4.2.1.134
  a very-long-chain (3R)-3-hydroxyacyl-CoA => a very-long-chain (2E)-enoyl-CoA + H2O [RHEA:45812]
  (3R)-hydroxyhexadecanoyl-CoA => (2E)-hexadecenoyl-CoA + H2O [RHEA:39159]
  (3R)-hydroxyoctadecanoyl-CoA => (2E)-octadecenoyl-CoA + H2O [RHEA:39155]
  (3R)-hydroxyeicosanoyl-CoA => (2E)-eicosenoyl-CoA + H2O [RHEA:39175]
  (3R)-hydroxydocosanoyl-CoA => (2E)-docosenoyl-CoA + H2O [RHEA:39187]
  (3R)-hydroxytetracosanoyl-CoA => (2E)-tetracosenoyl-CoA + H2O [RHEA:39199]
  (3R)-hydroxyhexacosanoyl-CoA => (2E)-hexacosenoyl-CoA + H2O [RHEA:39211]
  Location: Endoplasmic reticulum membrane; Multi-pass membrane protein
  Function: Catalyzes the third of the four reactions of the long-chain fatty acids elongation cycle. This endoplasmic reticulum-bound enzymatic process, allows the addition of two carbons to the chain of long- and very long-chain fatty acids/VLCFAs per cycle. This enzyme catalyzes the dehydration of the 3-hydroxyacyl-CoA intermediate into trans-2,3-enoyl-CoA, within each cycle of fatty acid elongation. Thereby, it participates in the production of VLCFAs of different chain lengths that are involved in multiple biological processes as precursors of membrane lipids and lipid mediators.
  Evidence for the pathway: by similarity
